MNXR159481: Oxidation of lovastatin to 3-hydroxy-lovastatin in hepatocytes

Reaction: H(+) (MNXM1) + lovastatin (MNXM60387) + O2 (MNXM735438) + NADPH (MNXM738702) = NADP(+) (MNXM5) + 3''-hydroxy-lovastatin lactone form (MNXM744431) + H2O (WATER)
Mass and charge balanced.

The same reaction in each source database:
- BiGG LVSTOXD3Hhep (Oxidation of lovastatin to 3-hydroxy-lovastatin in hepatocytes): H2O H2O + Nicotinamide adenine dinucleotide phosphate + 3''-hydroxy-lovastatin lactone form = H+ + Nicotinamide adenine dinucleotide phosphate - reduced + O2 O2 + Lovastatin lactone form
- VMH LVSTOXD3Hhep: O2 + h + Nicotinamide adenine dinucleotide phosphate - reduced + lovastatin lactone form => Water + Nicotinamide adenine dinucleotide phosphate + 3-hydroxy-lovastatin lactone form
